Pathway: poly(ribitol phosphate) teichoic acid biosynthesis
Organism: Listeria innocua serovar 6a (strain ATCC BAA-680 / CLIP 11262)

Class: Cell wall biogenesis

Member: Ribitol-5-phosphate cytidylyltransferase, gene tarI (lin1071), UniProt Q92CV0, EC 2.7.7.40
  D-ribitol 5-phosphate + CTP + H(+) = CDP-L-ribitol + diphosphate [RHEA:12456]
  Evidence for the pathway: by sequence model
